BirA regulon
Clostridium butyricum 5521, RegPrecise 3

Biological process: Biotin biosynthesis
Effector: Biotin
Regulator family: BirA
Regulator locus tag: CBY_2753
Regulog: BirA - Clostridia-1
Regulator type: Transcription factor
Regulation mode: repressor
Size: 5 genes in 3 operons
Method: comparative genomics reconstruction; positions are relative to the first gene's start codon

Regulated operons:
Operon bioY2
  Site: TTGTTAAC-(15)-GTTGACAA at -106 (score 9)
  bioY2 (CBY_1671): Substrate-specific component BioY of biotin ECF transporter
Operon CAC3455
  Site: TTGTTTAC-(15)-GTTGACAA at -142 (score 8.3)
  CAC3455 (CBY_0442): Iron-sulfur binding protein, hypothetical
Operon bioY1-bioD-bioA
  Site: TTGTTAAC-(15)-GTTGACAA at -73 (score 9)
  bioY1 (CBY_3768): Substrate-specific component BioY of biotin ECF transporter
  bioD (CBY_3767): Dethiobiotin synthetase (EC 6.3.3.3)
  bioA (CBY_3766): Adenosylmethionine-8-amino-7-oxononanoate aminotransferase (EC 2.6.1.62)
